Data on one enzyme class from the literature (BRENDA) (part 1 of 4)
Reaction: Preferential cleavage: (Ac)2-L-Lys-D-Ala-/-D-Ala. Also transpeptidation of peptidyl-alanyl moieties that are N-acyl substituents of D-alanine

Frere, J.M.; Moreno, R.; Ghuysen, J.M.; Perkins, H.R.; Dierickx, L.; Delcambe, L. Molecular weight, amino acid composition and physicochemical properties of the exocellular DD-carboxypeptidase-transpeptidase of Streptomyces R39 (1974), Biochem. J., 143, 233-240.
Organisms: Streptomyces sp., Streptomyces sp. R39
Natural substrates and products: UDP-N-acetyl-muramyl-L-alanyl-D-glutamyl-mesodiaminopimelyl-D-alanyl-D-alanine -> ? [Streptomyces sp., Streptomyces sp. R39]
Substrates and products: Nalpha,Nepsilon-diacetyl-L-Lys-D-Ala-D-Ala + Gly-Gly -> Nalpha,Nepsilon-diacetyl-L-Lys-D-Ala-Gly-Gly + D-Ala (acceptors in transpeptidase reaction) [Streptomyces sp., Streptomyces sp. R39]; UDP-N-acetylmuramoyl-L-alanyl-D-glutamyl-mesodiaminopimelyl-D-alanyl-D-alanine + H2O -> UDP-N-acetylmuramoyl-L-alanyl-D-glutamyl-mesodiaminopimelyl-D-alanine + D-alanine [Streptomyces sp., Streptomyces sp. R39]
kcat: 17.5 s-1 for diacetyl-L-Lys-D-Ala-D-Ala (Streptomyces sp. R39) [Streptomyces sp.]
Specific activity: 19.8 µmol/min/mg [Streptomyces sp.]
Molecular weight: 53000 Da (gel filtration + mercaptoethanol, SDS-PAGE) [Streptomyces sp.]

Duez, C.; Piron-Fraipont, C.; Joris, B.; Dusart, J.; Urdea, M.S; Martial, J.A.; Frere, J.M.; Ghuysen, J.M. Primary structure of the Streptomyces R61 extracellular DD-peptidase. 1. Cloning into Streptomyces lividans and nucleotide sequence of the gene [published erratum appears in Eur J Biochem 1994 Sep 15;224(3):1079 (1987), Eur. J. Biochem., 162, 509-518.
Organisms: Streptomyces sp.
Natural substrates and products: UDP-N-acetyl-muramyl-L-alanyl-D-glutamyl-mesodiaminopimelyl-D-alanyl-D-alanine -> (not stated)
Substrates and products: UDP-N-acetyl-muramyl-L-alanyl-D-glutamyl-mesodiaminopimelyl-D-alanyl-D-alanine -> (not stated); UDP-N-acetylmuramoyl-L-alanyl-D-glutamyl-mesodiaminopimelyl-D-alanyl-D-alanine + H2O -> UDP-N-acetylmuramoyl-L-alanyl-D-glutamyl-mesodiaminopimelyl-D-alanine + D-alanine
Organism: R61

Kelly, J.A.; Knox, J.R.; Zhao, H.; Frere, J.M.; Ghuysen, J.M. Crystallographic mapping of beta-lactams bound to a D-alanyl-D-alanine peptidase target enzyme (1989), J. Mol. Biol., 209, 281-295.
Organisms: Streptomyces sp.
Natural substrates and products: UDP-N-acetyl-muramyl-L-alanyl-D-glutamyl-mesodiaminopimelyl-D-alanyl-D-alanine -> ?
Substrates and products: L-Lys-D-Ala-D-Ala + H2O -> L-Lys-D-Ala + D-Ala; UDP-N-acetylmuramoyl-L-alanyl-D-glutamyl-mesodiaminopimelyl-D-alanyl-D-alanine + H2O -> UDP-N-acetylmuramoyl-L-alanyl-D-glutamyl-mesodiaminopimelyl-D-alanine + D-alanine
Inhibitors (-): (2,3)-alpha-methylene benzylpenicillin (modeling of enzyme-inhibitor complex); cephalosporin

Leyh-Bouille, M.; Nguyen-Disteche, M.; Pirlot, S.; Veithen, A.; Bourguignon, C.; Ghuysen, J.M. Streptomyces K15 DD-peptidase-catalysed reactions with suicide beta-lactam carbonyl donors [published erratum appears in Biochem J 1986 Jun 15;236(3):following 933 (1986), Biochem. J., 235, 177-182.
Organisms: Streptomyces sp.
Natural substrates and products: UDP-N-acetyl-muramyl-L-alanyl-D-glutamyl-mesodiaminopimelyl-D-alanyl-D-alanine -> ?
Substrates and products: UDP-N-acetylmuramoyl-L-alanyl-D-glutamyl-mesodiaminopimelyl-D-alanyl-D-alanine + H2O -> UDP-N-acetylmuramoyl-L-alanyl-D-glutamyl-mesodiaminopimelyl-D-alanine + D-alanine
Inhibitors (-): benzylpenicillin

Laurent, G.; Durant, F.; Frere, J.M.; Klein, D.; Ghuysen, J.M. Des-, syn- and anti-oxyimino-delta 3-cephalosporins. Intrinsic reactivity and reaction with RTEM-2 serine beta-lactamase and D-alanyl-D-alanine-cleaving serine and Zn2+-containing peptidases (1984), Biochem. J., 218, 933-937.
Organisms: Actinomadura sp., Streptomyces sp.
Natural substrates and products: UDP-N-acetyl-muramyl-L-alanyl-D-glutamyl-mesodiaminopimelyl-D-alanyl-D-alanine -> ? [Streptomyces sp., Actinomadura sp.]
Substrates and products: UDP-N-acetylmuramoyl-L-alanyl-D-glutamyl-mesodiaminopimelyl-D-alanyl-D-alanine + H2O -> UDP-N-acetylmuramoyl-L-alanyl-D-glutamyl-mesodiaminopimelyl-D-alanine + D-alanine [Streptomyces sp., Actinomadura sp.]
Inhibitors (-): Oxyimino-DELTA3-cephalosporins (syn- and anti-isomers) [Actinomadura sp., Streptomyces sp.]

Georgopapadakou, N.H.; Liu, F.Y.; Ryono, D.E.; Neubeck, R.; Gordon, E.M.; Pluscec, J. Streptomyces R61 DD-carboxypeptidase: hydrolysis of X-D-alanyl-D-alanine peptides measured by a fluorometric assay (1984), Anal. Biochem., 137, 125-128.
Organisms: Streptomyces sp.
Natural substrates and products: UDP-N-acetyl-muramyl-L-alanyl-D-glutamyl-mesodiaminopimelyl-D-alanyl-D-alanine -> ?
Substrates and products: UDP-N-acetylmuramoyl-L-alanyl-D-glutamyl-mesodiaminopimelyl-D-alanyl-D-alanine + H2O -> UDP-N-acetylmuramoyl-L-alanyl-D-glutamyl-mesodiaminopimelyl-D-alanine + D-alanine; X-D-Ala-D-Ala + H2O -> ?
KM: 5-20 mM for X-D-Ala-D-Ala (value depending on X)
Specific activity: assay method

Frere, J.M.; Joris, B. Penicillin-sensitive enzymes in peptidoglycan biosynthesis (1985), CRC Crit. Rev. Microbiol., 11, 299-396.
Organisms: Actinomadura sp., Streptomyces sp.
Natural substrates and products: UDP-N-acetyl-muramyl-L-alanyl-D-glutamyl-mesodiaminopimelyl-D-alanyl-D-alanine -> ? [Streptomyces sp., Actinomadura sp.]
Substrates and products: Nalpha,Nepsilon-diacetyl-L-Lys-D-Ala-D-Ala + Gly-Gly => Nalpha,Nepsilon-diacetyl-L-Lys-D-Ala-Gly-Gly + D-Ala (acceptors in transpeptidase reaction) [Streptomyces sp.]; Nalpha,Nepsilon-diacetyl-L-Lys-D-Ala-D-Ala + H2O -> Nalpha,Nepsilon-diacetyl-L-Lys-D-Ala + D-alanine [Streptomyces sp., Actinomadura sp.]; Nalpha,Nepsilon-diacetyl-L-Lys-D-Ala-D-lactate + H2O -> Nalpha,Nepsilon-diacetyl-L-Lys-D-Ala + D-lactate [Streptomyces sp.]; UDP-N-acetylmuramoyl-L-alanyl-D-glutamyl-mesodiaminopimelyl-D-alanyl-D-alanine + H2O -> UDP-N-acetylmuramoyl-L-alanyl-D-glutamyl-mesodiaminopimelyl-D-alanine + D-alanine [Streptomyces sp., Actinomadura sp.]
Inhibitors (-): penicillin (kinetic model of interaction) [Actinomadura sp., Streptomyces sp.]
KM: 0.1 mM for Nalpha,Nepsilon-Diacetyl-L-Lys-D-Ala-D-Ala (54000 MW enzyme) [Streptomyces sp.]; 12 mM for Nalpha, Nepsilon-Diacetyl-L-Lys-D-Ala-D-Ala (lysozyme releasable enzyme) [Streptomyces sp.]; 14 mM for Nalpha,Nepsilon-Diacetyl-L-Lys-D-Ala-D-Ala [Streptomyces sp.]
Localisation: extracellular [Streptomyces sp., Actinomadura sp.]; membrane [Streptomyces sp., Actinomadura sp.]
Source tissue: culture filtrate [Streptomyces sp., Actinomadura sp.]
Molecular weight: 53000 Da (gel filtration + mercaptoethanol, SDS-PAGE) [Streptomyces sp.]
pH optimum: ratio of hydrolysis/transpeptidation depending on pH [Streptomyces sp., Actinomadura sp.]; 6-8 (hydrolysis, value increased by high ionic strength) [Streptomyces sp., Actinomadura sp.]; 8 (transpeptidation, Streptomyces sp. R61) [Streptomyces sp.]; 9.5 (transpeptidation, Streptomyces sp. R39) [Streptomyces sp.]

Ghuysen, J.M.; Frere, J.M.; Leyh-Bouille, M.; Nguyen-Disteche, M.; Coyette, J.; Dusart, J.; Charlier, P.; Dive, G.; Lamotte-Brasseur, J. Bacterial wall peptidoglycan, DD-peptidases and beta-lactam antibiotics (1984), Scand. J. Infect. Dis., 42, 17-37.
Organisms: Actinomadura sp., Streptomyces sp.
Natural substrates and products: UDP-N-acetyl-muramyl-L-alanyl-D-glutamyl-mesodiaminopimelyl-D-alanyl-D-alanine -> ? [Streptomyces sp., Actinomadura sp.]
Substrates and products: requirement for D-Ala in P1 position [Streptomyces sp., Actinomadura sp.]; Nalpha,Nepsilon-diacetyl-L-Lys-D-Ala-D-Ala + Gly-Gly -> Nalpha,Nepsilon-diacetyl-L-Lys-D-Ala-Gly-Gly + D-Ala (acceptors in transpeptidase reaction) [Streptomyces sp.]; Nalpha,Nepsilon-diacetyl-L-Lys-D-Ala-D-Ala + H2O -> Nalpha,Nepsilon-diacetyl-L-Lys-D-Ala + D-alanine [Streptomyces sp., Actinomadura sp.]; UDP-N-acetylmuramoyl-L-alanyl-D-glutamyl-mesodiaminopimelyl-D-alanyl-D-alanine + H2O -> UDP-N-acetylmuramoyl-L-alanyl-D-glutamyl-mesodiaminopimelyl-D-alanine + D-alanine [Streptomyces sp., Actinomadura sp.]
Inhibitors (-): beta-lactams (kinetic constants) [Actinomadura sp., Streptomyces sp.]
kcat: 17.5 s-1 for diacetyl-L-Lys-D-Ala-D-Ala (Streptomyces sp. R39) [Streptomyces sp.]; 55 s-1 for diacetyl-L-Lys-D-Ala-D-Ala (Streptomyces sp. R61) [Streptomyces sp.]

Frere, J.M.; Klein, D.; Kelly, J.A.; Ghuysen, J.M. Interaction between monobactams and model D-alanyl-D-alanine-cleaving peptidases (1984), FEMS Microbiol. Lett., 21, 213-217.
Organisms: Actinomadura sp., Streptomyces sp.
Natural substrates and products: UDP-N-acetyl-muramyl-L-alanyl-D-glutamyl-mesodiaminopimelyl-D-alanyl-D-alanine -> ? [Streptomyces sp., Actinomadura sp.]
Substrates and products: UDP-N-acetylmuramoyl-L-alanyl-D-glutamyl-mesodiaminopimelyl-D-alanyl-D-alanine + H2O -> UDP-N-acetylmuramoyl-L-alanyl-D-glutamyl-mesodiaminopimelyl-D-alanine + D-alanine [Streptomyces sp., Actinomadura sp.]
Inhibitors (-): nocardicin A [Actinomadura sp., Streptomyces sp.]; sulfazecine [Actinomadura sp., Streptomyces sp.]

Joris, B.; Jacques, P.; Frere, J.M.; Ghuysen, J.M.; VanBeeumen, J. Primary structure of the Streptomyces R61 extracellular DD-peptidase. 2. Amino acid sequence data (1987), Eur. J. Biochem., 162, 519-524.
Organisms: Streptomyces sp.
Natural substrates and products: UDP-N-acetyl-muramyl-L-alanyl-D-glutamyl-mesodiaminopimelyl-D-alanyl-D-alanine -> ?
Substrates and products: UDP-N-acetylmuramoyl-L-alanyl-D-glutamyl-mesodiaminopimelyl-D-alanyl-D-alanine + H2O -> UDP-N-acetylmuramoyl-L-alanyl-D-glutamyl-mesodiaminopimelyl-D-alanine + D-alanine

Frere, J.M.; Kelly, J.A.; Klein, D.; Ghuysen, J.M. delta 2- and delta 3-Cephalosporins, penicillinate and 6-unsubstituted penems. Intrinsic reactivity and interaction with beta-lactamases and D-alanyl-D-alanine-cleaving serine peptidases (1982), Biochem. J., 203, 223-234.
Organisms: Streptomyces sp., Streptomyces sp. R39
Natural substrates and products: UDP-N-acetyl-muramyl-L-alanyl-D-glutamyl-mesodiaminopimelyl-D-alanyl-D-alanine -> ? [Streptomyces sp., Streptomyces sp. R39]
Substrates and products: Nalpha,Nepsilon-diacetyl-L-Lys-D-Ala-D-Ala + H2O -> Nalpha,Nepsilon-diacetyl-L-Lys-D-Ala + D-alanine [Streptomyces sp., Streptomyces sp. R39]; UDP-N-acetylmuramoyl-L-alanyl-D-glutamyl-mesodiaminopimelyl-D-alanyl-D-alanine + H2O -> UDP-N-acetylmuramoyl-L-alanyl-D-glutamyl-mesodiaminopimelyl-D-alanine + D-alanine [Streptomyces sp., Streptomyces sp. R39]
Inhibitors (-): 2-Methylpenem [Streptomyces sp.]; 2-Phenylpenem [Streptomyces sp.]; beta-lactams [Streptomyces sp.]; Delta2-(and Delta3)-Deacetoxy-7-phenylacetamidocephalosporanates [Streptomyces sp.]; Penicillanate [Streptomyces sp.]

DeCoen, J.L.; Lamotte-Brasseur, J.; Ghuysen, J.M.; Frere, J.M.; Perkins, H.R. Conformational analysis of peptide substrates and inhibitors of the Zn2+ G and serine R61 D-alanyl-D-alanine peptidases (1981), Eur. J. Biochem., 121, 221-232.
Organisms: Streptomyces sp.
Natural substrates and products: UDP-N-acetyl-muramyl-L-alanyl-D-glutamyl-mesodiaminopimelyl-D-alanyl-D-alanine -> ?
Substrates and products: influence of substrate conformation; Nalpha,Nepsilon-diacetyl-L-Lys-D-Ala-D-Ala + H2O -> Nalpha,Nepsilon-diacetyl-L-Lys-D-Ala + D-alanine; UDP-N-acetylmuramoyl-L-alanyl-D-glutamyl-mesodiaminopimelyl-D-alanyl-D-alanine + H2O -> UDP-N-acetylmuramoyl-L-alanyl-D-glutamyl-mesodiaminopimelyl-D-alanine + D-alanine

Leyh-Bouille, M.; Nguyen-Disteche, M.; Ghuysen, J.M. On the DD-carboxypeptidase enzyme system of Streptomyces strain K15 (1981), Eur. J. Biochem., 115, 579-584.
Organisms: Streptomyces sp.
Natural substrates and products: UDP-N-acetyl-muramyl-L-alanyl-D-glutamyl-mesodiaminopimelyl-D-alanyl-D-alanine -> ?
Substrates and products: Nalpha,Nepsilon-diacetyl-L-Lys-D-Ala-D-Ala + Gly-Gly -> Nalpha,Nepsilon-diacetyl-L-Lys-D-Ala-Gly-Gly + D-Ala (acceptors in transpeptidase reaction); UDP-N-acetylmuramoyl-L-alanyl-D-glutamyl-mesodiaminopimelyl-D-alanyl-D-alanine + H2O -> UDP-N-acetylmuramoyl-L-alanyl-D-glutamyl-mesodiaminopimelyl-D-alanine + D-alanine
Inhibitors (-): benzylpenicillin
KM: 0.1 mM for Nalpha,Nepsilon-Diacetyl-L-Lys-D-Ala-D-Ala (54000 MW enzyme); 12 mM for Nalpha, Nepsilon-Diacetyl-L-Lys-D-Ala-D-Ala (lysozyme releasable enzyme); 14 mM for Nalpha,Nepsilon-Diacetyl-L-Lys-D-Ala-D-Ala
kcat: 267 s-1 for diacetyl-L-Lys-D-Ala-D-Ala (54000 MW enzyme); 350 s-1 for diacetyl-L-Lys-D-Ala-D-Ala (40000 MW enzyme)
Localisation: extracellular; membrane (lysozyme releasable)
Molecular weight: 53000 Da (microdensitometry)
Purification: partial

Yocum, R.R.; Rasmussen, J.R.; Strominger, J.L. The mechanism of action of penicillin. Penicillin acylates the active site of Bacillus stearothermophilus D-alanine carboxypeptidase (1980), J. Biol. Chem., 255, 3977-3986.
Organisms: Geobacillus stearothermophilus
Natural substrates and products: UDP-N-acetyl-muramyl-L-alanyl-D-glutamyl-mesodiaminopimelyl-D-alanyl-D-alanine -> ?
Substrates and products: UDP-N-acetylmuramoyl-L-alanyl-D-glutamyl-mesodiaminopimelyl-D-alanyl-D-alanine + H2O -> UDP-N-acetylmuramoyl-L-alanyl-D-glutamyl-mesodiaminopimelyl-D-alanine + D-alanine
Inhibitors (-): penicillin

Varetto, L.; Frere, J.M.; Nguyen-Disteche, M.; Ghuysen, J.M.; Houssier, C. The pH dependence of the active-site serine DD-peptidase of Streptomyces R61 (1987), Eur. J. Biochem., 162, 525-531.
Organisms: Streptomyces sp.
Natural substrates and products: UDP-N-acetyl-muramyl-L-alanyl-D-glutamyl-mesodiaminopimelyl-D-alanyl-D-alanine -> ?
Substrates and products: UDP-N-acetylmuramoyl-L-alanyl-D-glutamyl-mesodiaminopimelyl-D-alanyl-D-alanine + H2O -> UDP-N-acetylmuramoyl-L-alanyl-D-glutamyl-mesodiaminopimelyl-D-alanine + D-alanine

Murphy, B.P.; Pratt, R.F. Evidence for an oxyanion hole in serine beta-lactamases and DD-peptidases (1988), Biochem. J., 256, 669-672.
Organisms: Streptomyces sp.
Natural substrates and products: UDP-N-acetyl-muramyl-L-alanyl-D-glutamyl-mesodiaminopimelyl-D-alanyl-D-alanine -> ?
Substrates and products: UDP-N-acetylmuramoyl-L-alanyl-D-glutamyl-mesodiaminopimelyl-D-alanyl-D-alanine + H2O -> UDP-N-acetylmuramoyl-L-alanyl-D-glutamyl-mesodiaminopimelyl-D-alanine + D-alanine
Inhibitors (-): 7-(phenoxyacetamido)-3-desacetoxycephalosporamic acid

Kelly, J.A.; Knox, J.R.; Moews, P.C.; Hite, G.J.; Bartolone, J.B.; Zhao, H.; Joris, B.; Frere, J.M.; Ghuysen, J.M. 2.8-A Structure of penicillin-sensitive D-alanyl carboxypeptidase-transpeptidase from Streptomyces R61 and complexes with beta-lactams (1985), J. Biol. Chem., 260, 6449-6458.
Organisms: Streptomyces sp.
Natural substrates and products: UDP-N-acetyl-muramyl-L-alanyl-D-glutamyl-mesodiaminopimelyl-D-alanyl-D-alanine -> ?
Substrates and products: Nalpha,Nepsilon-diacetyl-L-Lys-D-Ala-D-Ala + Gly-Gly => Nalpha,Nepsilon-diacetyl-L-Lys-D-Ala-Gly-Gly + D-Ala (acceptors in transpeptidase reaction); UDP-N-acetylmuramoyl-L-alanyl-D-glutamyl-mesodiaminopimelyl-D-alanyl-D-alanine + H2O -> UDP-N-acetylmuramoyl-L-alanyl-D-glutamyl-mesodiaminopimelyl-D-alanine + D-alanine

Yocum, R.R.; Waxman, D.J.; Rasmussen, J.R.; Strominger, J.L. Mechanism of penicillin action: penicillin and substrate bind covalently to the same active site serine in two bacterial D-alanine carboxypeptidases (1979), Proc. Natl. Acad. Sci. USA, 76, 2730-2734.
Organisms: Bacillus subtilis, Geobacillus stearothermophilus
Natural substrates and products: UDP-N-acetyl-muramyl-L-alanyl-D-glutamyl-mesodiaminopimelyl-D-alanyl-D-alanine -> ? [Bacillus subtilis, Geobacillus stearothermophilus]
Substrates and products: UDP-N-acetylmuramoyl-L-alanyl-D-glutamyl-mesodiaminopimelyl-D-alanyl-D-alanine + H2O -> UDP-N-acetylmuramoyl-L-alanyl-D-glutamyl-mesodiaminopimelyl-D-alanine + D-alanine [Bacillus subtilis, Geobacillus stearothermophilus]
Inhibitors (-): penicillin (binds covalently to Ser36, Bacillus subtilis, Bacillus stearothermophilus) [Bacillus subtilis, Geobacillus stearothermophilus]
Localisation: membrane [Bacillus subtilis, Geobacillus stearothermophilus]

Coyette, J.; Ghuysen, J.M.; Fontana, R. Solubilization and isolation of the membrane-bound DD-carboxypeptidase of Streptococcus faecalis ATCC9790. Properties of the purified enzyme (1978), Eur. J. Biochem., 88, 297-305.
Organisms: Enterococcus faecalis
Natural substrates and products: UDP-N-acetyl-muramyl-L-alanyl-D-glutamyl-mesodiaminopimelyl-D-alanyl-D-alanine -> ?
Substrates and products: UDP-N-acetylmuramoyl-L-alanyl-D-glutamyl-mesodiaminopimelyl-D-alanyl-D-alanine + H2O -> UDP-N-acetylmuramoyl-L-alanyl-D-glutamyl-mesodiaminopimelyl-D-alanine + D-alanine
Inhibitors (-): ampicillin; benzylpenicillin; carbenicillin; cetyltrimethylammonium bromide; Cloxacillin; Methicillin; Oxacillin; phenoxymethylpenicillin
Specific activity: 1.45 µmol/min/mg
Subunits: x * 43000, SDS-PAGE
Molecular weight: 43000 Da (x * 43000, SDS-PAGE)

Waxman, D.J.; Strominger, J.L. Cleavage of a COOH-terminal hydrophobic region from D-alanine carboxypeptidase, a penicillin-sensitive bacterial membrane enzyme. Characterization of active, water-soluble fragments (1979), J. Biol. Chem., 254, 4863-4875.
Organisms: Geobacillus stearothermophilus
Natural substrates and products: UDP-N-acetyl-muramyl-L-alanyl-D-glutamyl-mesodiaminopimelyl-D-alanyl-D-alanine -> ?
Substrates and products: UDP-N-acetylmuramoyl-L-alanyl-D-glutamyl-mesodiaminopimelyl-D-alanyl-D-alanine + H2O -> UDP-N-acetylmuramoyl-L-alanyl-D-glutamyl-mesodiaminopimelyl-D-alanine + D-alanine
Inhibitors (-): penicillin
Localisation: membrane
Subunits: x * 46500, SDS-PAGE
Molecular weight: 46500 Da (x * 46500, SDS-PAGE)

Marquet, A.; Nieto, M.; Diaz-Maurino, T. Membrane-bound DD-carboxypeptidase and transpeptidase activities from Bacillus megaterium KM at pH 7. General properties, substrate specificity and inhibition by beta-lactam antibiotics (1976), Eur. J. Biochem., 68, 581-589.
Organisms: Priestia megaterium, Priestia megaterium KM / ATCC 13632
Natural substrates and products: UDP-N-acetyl-muramyl-L-alanyl-D-glutamyl-mesodiaminopimelyl-D-alanyl-D-alanine -> ? [Priestia megaterium, Priestia megaterium KM / ATCC 13632]
Substrates and products: Nalpha,Nepsilon-diacetyl-L-Lys-D-Ala-D-Ala + Gly-Gly -> Nalpha,Nepsilon-diacetyl-L-Lys-D-Ala-Gly-Gly + D-Ala (acceptors in transpeptidase reaction) [Priestia megaterium, Priestia megaterium KM / ATCC 13632]; UDP-N-acetylmuramoyl-L-alanyl-D-glutamyl-mesodiaminopimelyl-D-alanyl-D-alanine + H2O -> UDP-N-acetylmuramoyl-L-alanyl-D-glutamyl-mesodiaminopimelyl-D-alanine + D-alanine [Priestia megaterium, Priestia megaterium KM / ATCC 13632]
Metals and ions: no cation requirement [Priestia megaterium]
Activators (+): 2-mercaptoethanol (activation) [Priestia megaterium]; p-chloromercuribenzoate (stimulation of hydrolase reaction, no influence on transpeptidase) [Priestia megaterium]
Inhibitors (-): Ca2+ [Priestia megaterium]; cephalosporidin [Priestia megaterium]; Co2+ [Priestia megaterium]; Cu2+ [Priestia megaterium]; D-Ala [Priestia megaterium]; diacetyl-L-Lys-D-Ala [Priestia megaterium]; Dicloxacillin [Priestia megaterium]; Hg2+ [Priestia megaterium]; Mg2+ [Priestia megaterium]; Pb2+ [Priestia megaterium]; penicillin G [Priestia megaterium]
Localisation: membrane [Priestia megaterium]
pH optimum: 7 [Priestia megaterium]
Temperature optimum: 40 °C [Priestia megaterium]
Thermal stability: 40 °C (inactivation above) [Priestia megaterium]

Frere, J.M.; Duez, C.; Ghuysen, J.M. Occurrence of a serine residue in the penicillin-binding site of the exocellular DD-carboxy-peptidase-transpeptidase from Streptomyces R61 (1976), FEBS Lett., 70, 257-260.
Organisms: Streptomyces sp.
Natural substrates and products: UDP-N-acetyl-muramyl-L-alanyl-D-glutamyl-mesodiaminopimelyl-D-alanyl-D-alanine -> ?
Substrates and products: UDP-N-acetylmuramoyl-L-alanyl-D-glutamyl-mesodiaminopimelyl-D-alanyl-D-alanine + H2O -> UDP-N-acetylmuramoyl-L-alanyl-D-glutamyl-mesodiaminopimelyl-D-alanine + D-alanine
Inhibitors (-): benzylpenicillin; serine enzyme not inhibited by PMSF
Localisation: extracellular

Coyette, J.; Perkins, H.R.; Polacheck, I.; Shockman, G.D; Ghuysen, J.M. Membrane-bound DD-carboxypeptidase and LD-transpeptidase of Streptococcus faecalis ATCC 9790 (1974), Eur. J. Biochem., 44, 459-468.
Organisms: Enterococcus faecalis
Natural substrates and products: UDP-N-acetyl-muramyl-L-alanyl-D-glutamyl-mesodiaminopimelyl-D-alanyl-D-alanine -> ?
Substrates and products: acetyl-L-Ala-D-Glu-L-Lys(Ac)-D-Ala-D-Ala + H2O -> acetyl-L-Ala-D-Glu-L-Lys(Ac)-D-Ala + D-Ala; Nalpha,Nepsilon-diacetyl-L-Lys-D-Ala-D-Ala + Gly-Gly -> Nalpha,Nepsilon-diacetyl-L-Lys-D-Ala-Gly-Gly + D-Ala (acceptors in transpeptidase reaction); Nalpha,Nepsilon-diacetyl-L-Lys-D-Ala-D-Ala + H2O -> Nalpha,Nepsilon-diacetyl-L-Lys-D-Ala + D-alanine; Nalpha,Nepsilon-diacetyl-L-Lys-D-Ala-Gly + H2O -> Nalpha,Nepsilon-diacetyl-L-Lys-D-Ala + Gly; Nalpha-(beta-1,4 acetylglucosaminyl-N-acetylmuramyl-L-alanyl-D-isoglutaminyl)-Nepsilon-(D-isoasparaginyl)L-Lys-D-Ala-D-Ala + H2O -> Nalpha-(beta-1,4 acetylglucosaminyl-N-acetylmuramyl-L-alanyl-D-isoglutaminyl)-Nepsilon-(D-isoasparaginyl)L-Lys-D-Ala + D-Ala; Nalpha-(beta-1,4-acetylglucosaminyl-N-acetylmuramyl-L-alanyl-D-isoglutaminyl)-Nepsilon-(D-isoasparaginyl)-L-lysyl-D-alanyl-D-alanine + H2O -> Nalpha-(beta-1,4-acetylglucosaminyl-N-acetylmuramyl-L-alanyl-D-isoglutaminyl)-Nepsilon-(D-isoasparaginyl)-L-lysyl-D-alanine + D-alanine; UDP-N-acetylmuramoyl-L-alanyl-D-glutamyl-mesodiaminopimelyl-D-alanyl-D-alanine + H2O -> UDP-N-acetylmuramoyl-L-alanyl-D-glutamyl-mesodiaminopimelyl-D-alanine + D-alanine
Inhibitors (-): benzylpenicillin; cephalexin; FeSO4; Penicillin V; Zn2+
KM: 1.45 mM for Nalpha-(beta-1,4 acetylglucosaminyl-N-acetylmuramyl-L-alanyl-D-isoglutaminyl)-Nepsilon-(D-isoasparaginyl)L-Lys-D-Ala-D-Ala; 3.8 mM for Nalpha,Nepsilon-Diacetyl-L-Lys-D-Ala-D-Ala; 7.5 mM for acetyl-L-Ala-D-Glu-L-Lys(Ac)-D-Ala-D-Ala
Localisation: membrane
pH optimum: 6 (sodium cacodylate buffer); 7 (sodium barbital buffer)

Yocum, R.R.; Blumberg, P.M.; Strominger, J.I. Purification and characterization of the thermophilic D-alanine carboxypeptidase from membranes of Bacillus stearothermophilus (1974), J. Biol. Chem., 249, 4863-4871.
Organisms: Geobacillus stearothermophilus
Natural substrates and products: UDP-N-acetyl-muramyl-L-alanyl-D-glutamyl-mesodiaminopimelyl-D-alanyl-D-alanine -> ?
Substrates and products: UDP-N-acetylmuramoyl-L-alanyl-D-glutamyl-mesodiaminopimelyl-D-alanyl-D-alanine + H2O -> UDP-N-acetylmuramoyl-L-alanyl-D-glutamyl-mesodiaminopimelyl-D-alanine + D-alanine
Metals and ions: no cation requirement
Inhibitors (-): ethanol
KM: 1.4 mM for UDP-N-acetylmuramyl-L-Ala-D-Glu-mesodiaminopimelyl-D-Ala-D-Ala
Subunits: x * 46500, SDS-PAGE
Molecular weight: 46500 Da (x * 46500, SDS-PAGE)
Temperature optimum: 50-60 °C
Storage: 4°C, purified enzyme

Van der Linden, M.P.G.; Mottl, H.; Keck, W. Cytoplasmic high-level expression of a soluble, enzymatically active form of the Escherichia coli penicillin-binding protein 5 and purification by dye chromatography (1992), Eur. J. Biochem., 204, 197-202.
Organisms: Escherichia coli, Streptomyces sp., Streptomyces sp. R39
Natural substrates and products: UDP-N-acetyl-muramyl-L-alanyl-D-glutamyl-mesodiaminopimelyl-D-alanyl-D-alanine -> ? [Streptomyces sp., Streptomyces sp. R39]
Substrates and products: Nalpha,Nepsilon-diacetyl-L-Lys-D-Ala-D-Ala + H2O -> Nalpha,Nepsilon-diacetyl-L-Lys-D-Ala + D-alanine [Escherichia coli, Streptomyces sp., Streptomyces sp. R39]; UDP-N-acetylmuramoyl-L-alanyl-D-glutamyl-mesodiaminopimelyl-D-alanyl-D-alanine + H2O -> UDP-N-acetylmuramoyl-L-alanyl-D-glutamyl-mesodiaminopimelyl-D-alanine + D-alanine [Streptomyces sp., Streptomyces sp. R39]
KM: 14 mM for Nalpha,Nepsilon-Diacetyl-L-Lys-D-Ala-D-Ala [Escherichia coli, Streptomyces sp.]
Localisation: extracellular [Escherichia coli, Streptomyces sp.]; membrane [Escherichia coli, Streptomyces sp.]
Variants: truncated forms of the enzyme [Escherichia coli]
Cloning: overexpression of truncated enzyme [Escherichia coli]

Perkins, H.R.; Nieto, M.; Frere, J.M.; Leyh-Bouille, M.; Ghuysen, J.M. Streptomyces DD-carboxypeptidases as transpeptidases. The specificity for amino compounds acting as carboxyl acceptors (1973), Biochem. J., 131, 707-718.
Organisms: Streptomyces sp., Streptomyces sp. K11, Streptomyces sp. R39
Natural substrates and products: UDP-N-acetyl-muramyl-L-alanyl-D-glutamyl-mesodiaminopimelyl-D-alanyl-D-alanine -> ? [Streptomyces sp., Streptomyces sp. R39, Streptomyces sp. K11]
Substrates and products: UDP-N-acetylmuramoyl-L-alanyl-D-glutamyl-mesodiaminopimelyl-D-alanyl-D-alanine + H2O -> UDP-N-acetylmuramoyl-L-alanyl-D-glutamyl-mesodiaminopimelyl-D-alanine + D-alanine [Streptomyces sp., Streptomyces sp. R39, Streptomyces sp. K11]
Localisation: extracellular [Streptomyces sp.]

Leyh-Bouille, M.; Coyette, J.; Ghuysen, J.M.; Idczak, J.; Perkins, H.R.; Nieto, M. Penicillin-sensitive DD-carboxypeptidase from Streptomyces strain R 61 (1971), Biochemistry, 10, 2163-2170.
Organisms: Streptomyces sp.
Natural substrates and products: UDP-N-acetyl-muramyl-L-alanyl-D-glutamyl-mesodiaminopimelyl-D-alanyl-D-alanine -> ?
Substrates and products: Nalpha,Nepsilon-diacetyl-L-Lys-D-Ala-D-Ala + H2O -> Nalpha,Nepsilon-diacetyl-L-Lys-D-Ala + D-alanine; UDP-N-acetylmuramoyl-L-alanyl-D-glutamyl-mesodiaminopimelyl-D-alanyl-D-alanine + H2O -> UDP-N-acetylmuramoyl-L-alanyl-D-glutamyl-mesodiaminopimelyl-D-alanine + D-alanine
Inhibitors (-): cephalothin; no inhibition: EDTA; penicillin G
Localisation: extracellular

Kimura, Y.; Takashima, Y.; Tokumasu, Y.; Sato, M. Molecular cloning, sequence analysis, and characterization of a penicillin-resistant DD-carboxypeptidase of Myxococcus xanthus (1999), J. Bacteriol., 181, 4696-4699.
Organisms: Myxococcus xanthus, Streptomyces sp.
Natural substrates and products: UDP-N-acetyl-muramyl-L-alanyl-D-glutamyl-mesodiaminopimelyl-D-alanyl-D-alanine -> ? [Streptomyces sp.]
Substrates and products: Nalpha,Nepsilon-diacetyl-L-Lys-D-Ala-D-Ala + H2O -> Nalpha,Nepsilon-diacetyl-L-Lys-D-Ala + D-alanine [Myxococcus xanthus, Streptomyces sp.]; UDP-N-acetylmuramoyl-L-alanyl-D-glutamyl-mesodiaminopimelyl-D-alanyl-D-alanine + H2O -> UDP-N-acetylmuramoyl-L-alanyl-D-glutamyl-mesodiaminopimelyl-D-alanine + D-alanine [Streptomyces sp.]
Inhibitors (-): no inhibition: EDTA [Myxococcus xanthus, Streptomyces sp.]
Cloning: expression in Escherichia coli [Myxococcus xanthus]

Fonze, E.; Vermeire, M.; Nguyen-Disteche, M.; Brasseur, R.; Charlier, P. The crystal structure of a penicilloyl-serine transferase of intermediate penicillin sensitivity. The DD-transpeptidase of streptomyces K15 (1999), J. Biol. Chem., 274, 21853-21860.
Organisms: Streptomyces sp.
Natural substrates and products: UDP-N-acetyl-muramyl-L-alanyl-D-glutamyl-mesodiaminopimelyl-D-alanyl-D-alanine -> ?
Substrates and products: UDP-N-acetylmuramoyl-L-alanyl-D-glutamyl-mesodiaminopimelyl-D-alanyl-D-alanine + H2O -> UDP-N-acetylmuramoyl-L-alanyl-D-glutamyl-mesodiaminopimelyl-D-alanine + D-alanine

Duez, C.; Joris, B.; Frere, J.M.; Ghuysen, J.M. The penicillin-binding site in the exocellular DD-carboxypeptidase-transpeptidase of Actinomadura R39 (1981), Biochem. J., 193, 83-86.
Organisms: Actinomadura sp.
Natural substrates and products: UDP-N-acetyl-muramyl-L-alanyl-D-glutamyl-mesodiaminopimelyl-D-alanyl-D-alanine -> ?
Substrates and products: UDP-N-acetylmuramoyl-L-alanyl-D-glutamyl-mesodiaminopimelyl-D-alanyl-D-alanine + H2O -> UDP-N-acetylmuramoyl-L-alanyl-D-glutamyl-mesodiaminopimelyl-D-alanine + D-alanine
Inhibitors (-): benzylpenicillin (ester-linked to serins)
Localisation: extracellular

Palomeque-Messia, P.; Quittre, V.; Leyh-Bouille, M.; Nguyen-Disteche, M.; Gershater, C.J.L.; Dacey, I.K.; Dusart, J.; van Beeumen, J.; Ghuysen, J.M. Secretion by overexpression and purification of the water-soluble Streptomyces K15 DD-transpeptidase/penicillin-binding protein (1992), Biochem. J., 288, 87-91.
Organisms: Streptomyces sp.
Substrates and products: Nalpha,Nepsilon-diacetyl-L-Lys-D-Ala-D-Ala + Gly-Gly => Nalpha,Nepsilon-diacetyl-L-Lys-D-Ala-Gly-Gly + D-Ala (acceptors in transpeptidase reaction)
Inhibitors (-): benzylpenicillin
Localisation: membrane
Molecular weight: 27000 Da (gel filtration)
Thermal stability: 50 °C (10 min)
Cloning: overexpression in Streptomyces lividans

Wright, G.D.; Molinas, C.; Arthur, M.; Courvalin, P.; Walsh, C.T. Characterization of vanY, a DD-carboxypeptidase from vancomycin-resistant Enterococcus faecium BM4147 (1992), Antimicrob. Agents Chemother., 36, 1514-1518.
Organisms: Enterococcus faecium, Enterococcus faecium BM4147
Reaction and mechanism: Preferential cleavage: (Ac)2-L-Lys-D-Ala-/-D-Ala. Also transpeptidation of peptidyl-alanyl moieties that are N-acyl substituents of D-alanine (VanY, carboxypeptidase activity exclusively) [Enterococcus faecium]
Natural substrates and products: UDP-N-acetyl-muramyl-L-alanyl-D-glutamyl-mesodiaminopimelyl-D-alanyl-D-alanine -> ? [Enterococcus faecium, Enterococcus faecium BM4147]
Substrates and products: UDP-N-acetylmuramoyl-L-alanyl-D-glutamyl-mesodiaminopimelyl-D-alanyl-D-alanine + H2O -> UDP-N-acetylmuramoyl-L-alanyl-D-glutamyl-mesodiaminopimelyl-D-alanine + D-alanine [Enterococcus faecium, Enterococcus faecium BM4147]
Inhibitors (-): no inhibition: penicillin G, ampicillin, cephalosporin C [Enterococcus faecium]
Subunits: x * 35000, SDS-PAGE [Enterococcus faecium]
Molecular weight: 35000 Da (x * 35000, SDS-PAGE) [Enterococcus faecium]
Cloning: expression in Escherichia coli [Enterococcus faecium]

Enzyme: EC 3.4.16.4: serine-type D-Ala-D-Ala carboxypeptidase.
Class: Hydrolases > Acting on peptide bonds (peptidases) > Serine-type carboxypeptidases
Synonyms: D-Alanyl-D-alanine hydrolase, DD-Carboxypeptidase, DD-peptidase, D-alanyl-D-alanine peptidase, D-alanyl-D-alanine-cleaving-peptidase, D-alanyl-D-alanine-cleaving peptidase, DD-transpeptidase, D-alanine carboxypeptidase, D-alanine carboxypeptidase I, D-alanyl carboxypeptidase, D-alanyl-D-alanine-carboxypeptidase, carboxypeptidase I, VanX, VanY, penicillin binding protein 5, D-alanyl-D-alanine carboxypeptidase, CPase, PBP-5*, PBP-6B, PBP5, transpeptidase, penicillin-binding protein 1B, PBP1b, DAP, penicillin-binding protein 5, PBP 5, serine type D-alanyl-D-alanine carboxypeptidase/transpeptidase, D-alanyl-D-alanine carboxypeptidase/transpeptidase, VanY(D) DD-carboxypeptidase, VanYD, DD-transpeptidase/penicillin-binding protein, DAA, PBP, PBP 3, D-alanyl-D-alanine-transpeptidase, penicillin-binding protein, PBP3, D-Ala-D-Ala(D,D) carboxypeptidase, D-alanine-carboxypeptidase, D-Ala-D-Ala carboxypeptidase, D-Ala-D-Ala peptidase, zinc D-Ala-D-Ala carboxypeptidase, PBP1a, PBP4, penicillin-binding protein 5a, PBP 2, penicillin-binding protein 4a, PBP4a, D,D-carboxypeptidase, D-alanyl-D-alanine transpeptidase, serine-type D-Ala-D-Ala carboxypeptidase, D,D-dipeptidase, PBP2x, D-amino acid amidase, DacB, penicillin binding protein 4, serine-type-D-Ala-D-Ala carboxypeptidase, low molecular mass penicillin binding protein, PBP 4, LMM-PBP, DD-CPase, PBP6, DacD, PBP 6, D,D-carboxypeptidase R39, penicillin binding proteins, R39 PBP, dacA, VanXY, Dac, VanYn, Dbv7, VC_0947, DacA-1, VP2468, DacC, SCO4439, DD-CPase1, PBP6a, PBP6b
BRENDA pathways: peptidoglycan biosynthesis
MetaCyc pathways: peptidoglycan biosynthesis II (staphylococci); peptidoglycan biosynthesis IV (Enterococcus faecium); peptidoglycan maturation (meso-diaminopimelate containing); vancomycin resistance I; vancomycin resistance II
Frere 1974, Protein: R39 [Streptomyces sp., Streptomyces sp. R39]
Kelly 1989, Protein: R61
Leyh-Bouille 1986, Protein: sp. K15
Laurent 1984, Protein: R39 [Actinomadura sp.]; R61 [Streptomyces sp.]
Georgopapadakou 1984, Protein: R61
Frere 1985, Protein: R39 [Actinomadura sp.]; R61; sp. K15 [Streptomyces sp.]
Ghuysen 1984, Protein: R39 [Actinomadura sp.]; R61 [Streptomyces sp.]
Frere 1984, Protein: R39 [Actinomadura sp.]; R61 [Streptomyces sp.]
Joris 1987, Protein: R61
Frere 1982, Protein: R61; R39 [Streptomyces sp.]; R39 [Streptomyces sp. R39]
DeCoen 1981, Protein: R61
Leyh-Bouille 1981, Protein: sp. K15
Varetto 1987, Protein: R61
Murphy 1988, Protein: R61
Kelly 1985, Protein: R61
Marquet 1976, Protein: KM [Priestia megaterium, Priestia megaterium KM / ATCC 13632]
Frere 1976, Protein: R61
Van der Linden 1992, Protein: R39 [Streptomyces sp., Streptomyces sp. R39]
Perkins 1973, Protein: K11; R61; R39 [Streptomyces sp.]; K11 [Streptomyces sp. K11]; R39 [Streptomyces sp. R39]
Leyh-Bouille 1971, Protein: R61
Kimura 1999, Protein: R61 [Streptomyces sp.]
Fonze 1999, Protein: P39042 (sp. K15)
Duez 1981, Protein: R39
Palomeque-Messia 1992, Protein: sp. K15
Wright 1992, Protein: BM 4147 [Enterococcus faecium, Enterococcus faecium BM4147]